TMEM63C (Homo sapiens): relations recorded in Comparative Toxicogenomics Database

TMEM63C is affected by 17beta-estradiol [PMID 31614463]; Aflatoxin B2 alpha [PMID 30157460]; Arsenic [PMID 25304211]; N(alpha)-methyl-L-tryptophan [PMID 31054353]; aflatoxin B1 [PMID 27153756]; aldehyde [PMID 25014914]; benzo[a]pyrene [PMID 27901495, 30157460]; bisphenol A [PMID 31601247]; butanal [PMID 26079696]; niclosamide [PMID 36318118]; pentanal [PMID 26079696]; propanal [PMID 26079696]; sodium arsenite [PMID 29301061]; sunitinib [PMID 31533062]; triclosan [PMID 30510588]; valproic acid [PMID 23179753, 25979313, 28001369, 29154799].